A biochemical reaction

[Equation]
ADP + D-Glucosamine <=> AMP + D-Glucosamine 6-phosphate

[Compounds]
* ADP (C00008, C10H15N5O10P2)
* AMP (C00020, C10H14N5O7P)
* D-Glucosamine (C00329, C6H13NO5)
* D-Glucosamine 6-phosphate (C00352, C6H14NO8P)

[Substrate-product pairs]
* ADP / AMP (RC00002)
* D-Glucosamine / D-Glucosamine 6-phosphate (RC00017)

Name of this reaction: ADP:D-glucosamine 6-phosphotransferase
KEGG reaction R12594

[Enzymes]
* ADP-specific glucose/glucosamine kinase (EC 2.7.1.147)

[Orthologs]
* ADP-dependent glucokinase (ADPGK, K08074): human ADPGK
